Complex: Bcl2-Becn1 complex
Organism: Mus musculus
Source: CORUM 5.0

Subunits:
1. Bcl2
2. Becn1